Pathway figure: Genome of Tripterygium wilfordii and identification of cytochrome P450 involved in triptolide biosynthesis
Paper: Genome of Tripterygium wilfordii and identification of cytochrome P450 involved in triptolide biosynthesis. Lichan Tu, et al. Nat Commun. 2020;11:971. PMC7033203, F2
Automatic matches of the figure's words to Homo sapiens gene names (unchecked): AGA, MVK, MVD, KLHL27, CPP, HLA-DRB1

Caption: Suspension cells of T. wilfordii were treated with methyl jasmonate and DMSO. 0, 4, 12, 24, 48, 72, 120, 240 represent the time points of each sample, CC means the control group of cells, and CM means the group of MJ-treated cells. Heat maps of these genes were plotted using MeV software (version 4.9.0). Error bars, mean ± SD (n = 3 biologically independent samples; * P < 0.05, **P < 0.01, ***P < 0.001 by 2-sided Student’s t test). Source data are provided as a Source Data file.
